Curated chemical-gene interactions, Comparative Toxicogenomics Database
Organism: Homo sapiens

The compound results in decreased activity of protein:
- CYP1A2, CYP2C19, CYP2C9, CYP3A4 (PMID 29753067)

Compound: pedalitin (MeSH C510777)
